ESR1, estrogen receptor 1 (Macaca mulatta)
==========================================

Lipid-related gene in the LIPID MAPS Proteome Database (LMP014071). Gene ID 613025. UniProt F6QUN5.

Synonyms: ER;
Alternate names: estrogen receptor 1; ER-alpha; estradiol receptor; nuclear receptor subfamily 3 group A member 1;
Map Location: chromosome:4
Function: The steroid hormones and their receptors are involved in the regulation of eukaryotic gene expression and affect cellular proliferation and differentiation in target tissues.
Similarity: Belongs to the nuclear hormone receptor family.
Similarity: Belongs to the nuclear hormone receptor family. NR3 subfamily.
Similarity: Contains nuclear receptor DNA-binding domain.
Subcellular Location: Nucleus
Subunit: Binds DNA as a homodimer.
KEGG pathways: Endocrine and other factor-regulated calcium reabsorption; Estrogen signaling pathway; Prolactin signaling pathway; Proteoglycans in cancer; Thyroid hormone signaling pathway
GO function: chromatin binding (IEA); core promoter sequence-specific DNA binding (IEA); estrogen-activated sequence-specific DNA binding RNA polymerase II transcription factor activity (IEA); estrogen response element binding (IEA); RNA polymerase II core promoter proximal region sequence-specific DNA binding (IEA); RNA polymerase II core promoter proximal region sequence-specific DNA binding transcription factor activity involved in positive regulation of transcription (IEA); steroid binding (IEA); zinc ion binding (IEA)
GO process: androgen metabolic process (IEA); antral ovarian follicle growth (IEA); cellular response to estrogen stimulus (IEA); epithelial cell development (IEA); epithelial cell proliferation involved in mammary gland duct elongation (IEA); male gonad development (IEA); mammary gland alveolus development (IEA); mammary gland branching involved in pregnancy (IEA); negative regulation of gene expression (IEA); negative regulation of I-kappaB kinase/NF-kappaB signaling (IEA); negative regulation of sequence-specific DNA binding transcription factor activity (IEA); positive regulation of fibroblast proliferation (IEA); positive regulation of nitric oxide biosynthetic process (IEA); positive regulation of nitric-oxide synthase activity (IEA); positive regulation of retinoic acid receptor signaling pathway (IEA); positive regulation of sequence-specific DNA binding transcription factor activity (IEA); prostate epithelial cord arborization involved in prostate glandular acinus morphogenesis (IEA); prostate epithelial cord elongation (IEA); regulation of apoptotic process (IEA); regulation of branching involved in prostate gland morphogenesis (IEA); response to estradiol (IEA); uterus development (IEA); vagina development (IEA)
GO component: cytoplasm (IEA); nucleus (IEA); plasma membrane (IEA)
Domains: Nuclear hormone receptor, ligand-binding; Nuclear hormone receptor, ligand-binding, core; Oestrogen receptor; Oestrogen receptor/oestrogen-related receptor; Oestrogen-type nuclear receptor final C-terminal domain; Steroid hormone receptor; Zinc finger, NHR/GATA-type; Zinc finger, nuclear hormone receptor-type